# Buserelin acetate
KEGG compound C13301

Properties:
- Formula: C60H86N16O13. C2H4O2
- Exact mass: 1298.6772
- Mol weight: 1299.48

Comment:
- Same as: D01831

Cross-references:
- CAS: 68630-75-1
- PubChem: 586045
- ChEBI: 31324
